Relations of Homo sapiens RNASEL in Comparative Toxicogenomics Database, through Pathway Commons
This database curates links between chemicals and genes. Its gene-to-gene pairs are inferred by rule, often only because both genes are linked to the same chemical, so the cited papers may not show a direct effect.

RNASEL catalyses a step that precedes the step catalysed by GSR [PMID 1901343, 24651439]; LDHB [PMID 23437403, 24651439]; NNT [PMID 23504317, 24651439]; NR1I3 [PMID 24651439, 32428594]; PC [PMID 23504317, 24651439]; SOD1 [PMID 24651439, 29419416].
RNASEL changes the state of ADIPOQ [PMID 24651439, 24802182]; AGER [PMID 19833897, 24651439]; ALB [PMID 16313995, 24651439]; APOB [PMID 19489629, 24651439]; APOE [PMID 24651439, 24802182]; AZGP1 [PMID 24651439, 24802182]; BID [PMID 12388107, 19587355, 24651439]; C1R [PMID 24651439, 24802182]; C1S [PMID 24651439, 24802182]; CALU [PMID 24651439, 24802182]; CASP1 [PMID 24651439, 27783111, 35607288, 35961541]; CASP3 [PMID 17309078, 18004065, 22524206, 23453443, 24349266, 24451382 and 8 more]; CASP9 [PMID 24651439, 30431688]; CCL2 [PMID 16600694, 17665966, 19158351, 22036992, 23329836, 24651439 and 1 more]; CEACAM1 [PMID 19924377, 24651439]; CEBPA [PMID 24376792, 24651439]; CEBPB [PMID 24376792, 24651439]; CEBPD [PMID 24376792, 24651439]; CFL1 [PMID 24651439, 24802182]; CHD2 [PMID 24651439, 29042441]; COL1A1 [PMID 24651439, 24802182]; COL1A2 [PMID 24651439, 24802182]; COL3A1 [PMID 24651439, 24802182]; COL4A2 [PMID 24651439, 24802182]; COL5A1 [PMID 24651439, 24802182].
RNASEL changes the state of COL6A1 [PMID 24651439, 24802182]; COL6A2 [PMID 24651439, 24802182]; CTSL [PMID 24651439, 24802182]; CXCL5 [PMID 24651439, 32613381]; CXCL8 [PMID 17665966, 21682256, 24651439, 35264022]; DAXX [PMID 14505347, 24651439]; EDN1 [PMID 24376792, 24651439]; ENO1 [PMID 24651439, 24802182]; ENO2 [PMID 24651439, 24802182]; EP300 [PMID 24651439, 25192544]; ERBB2 [PMID 18655187, 24651439]; FN1 [PMID 16320596, 21829520, 24651439, 24802182]; GCG [PMID 838844, 24651439]; GH1 [PMID 838844, 24651439]; GHRL [PMID 24651439, 28834253]; GPT [PMID 24651439, 37586544]; GSDMD [PMID 24651439, 35607288]; GSN [PMID 24651439, 24802182]; HBB [PMID 24651439, 25679220, 28911973]; HIBCH [PMID 24651439, 24802182]; HIF1A [PMID 24651439, 25192544]; HMGB1 [PMID 19833897, 24651439]; HNF4A [PMID 17992261, 24651439]; HP [PMID 24651439, 24802182]; HSP90AA1 [PMID 18655187, 24651439].
RNASEL changes the state of HSP90B1 [PMID 24651439, 24802182]; HSPB1 [PMID 24651439, 24802182]; ICAM1 [PMID 15304054, 24651439]; IL18 [PMID 24651439, 34212273, 35607288]; IL1B [PMID 19861503, 24651439, 26341651, 30031708, 30802477, 31838053 and 4 more]; IL6 [PMID 14766238, 15304054, 15528032, 17665966, 21682256, 22036992 and 9 more]; INS [PMID 838844, 9032110, 10430617, 10967106, 15153144, 15531508 and 23 more]; IRS1 [PMID 10430617, 24651439]; JUN [PMID 19833897, 24651439, 28478229]; KCNMA1 [PMID 21413024, 24651439]; KCNMB1 [PMID 21413024, 24651439]; MAFA [PMID 24651439]; MAP3K5 [PMID 14505347, 24651439]; MMP1 [PMID 24651439]; MMP2 [PMID 24651439, 26179980]; MMP9 [PMID 24651439, 28478229]; MTOR [PMID 24651439]; NAMPT [PMID 23536823, 24651439]; NCOR1 [PMID 24651439, 33930463]; NR2F1 [PMID 17992261, 24651439]; PAIP2 [PMID 12820898, 24651439]; PARP1 [PMID 17309078, 24651439, 28478229]; PEBP1 [PMID 24651439, 24802182]; PIK3R1 [PMID 10430617, 24651439]; PKM [PMID 23086999, 24651439].
RNASEL changes the state of PPARGC1A [PMID 24651439, 35445903]; PSMB5 [PMID 24651439, 24802182]; PTGDS [PMID 24651439, 24802182]; PTK2 [PMID 17065336, 17309078, 18973755, 19767878, 19892008, 20224876 and 9 more]; RELA [PMID 19833897, 24651439, 28478229, 33930463]; S100A12 [PMID 19833897, 24651439]; S100A8 [PMID 19833897, 24651439]; S100A9 [PMID 24651439, 24802182]; SELE [PMID 15304054, 24651439]; SERPINE1 [PMID 16320596, 24651439]; SERPINF1 [PMID 24651439, 24802182]; SHBG [PMID 17992261, 24651439]; SIRT1 [PMID 24451382, 24651439]; SLC2A5 [PMID 12820898, 24651439]; SOD1 [PMID 12626432, 24651439]; SOD2 [PMID 17309078, 24651439, 24802182]; SRI [PMID 24651439, 33930463]; TAGLN [PMID 24651439, 24802182]; TAS1R1 [PMID 24651439, 33992720]; TAS1R2 [PMID 24651439, 33992720]; TAS1R3 [PMID 24651439, 33992720]; TCF19 [PMID 24651439, 29042441]; TGFB1 [PMID 17199790, 24651439]; TIMP1 [PMID 24651439, 24802182]; TNF [PMID 11726202, 24651439, 26341651, 30031708, 30802477, 31838053 and 4 more].
RNASEL changes the state of TNFRSF11B [PMID 19924377, 24651439]; TXN [PMID 24651439, 24802182]; UCHL3 [PMID 24651439, 24802182]; VCAM1 [PMID 15304054, 24651439]; VEGFA [PMID 12147617, 24651439]; VIM [PMID 24651439, 24802182]; XBP1 [PMID 24651439, 31022492]; XRCC5 [PMID 22926048, 24651439]; XRCC6 [PMID 22926048, 24651439]; YY1 [PMID 24651439, 35445903].
RNASEL controls expression of OAS1 [PMID 24651439]; OAS2 [PMID 24651439]; SOD2 [PMID 24651439]; TLR3 [PMID 24651439].
RNASEL has its expression controlled by PPARA [PMID 19710929].
RNASEL has its state changed by IFNA2 [PMID 9722937, 24651439, 26055709]; OAS1 [PMID 15732009, 24651439, 26055709]; PDE12 [PMID 6162102, 6165080, 6284502, 7514601, 7680958, 7688298 and 11 more].
RNASEL is affected by Arsenic [PMID 25304211]; CGP 52608 [PMID 28238834]; N(alpha)-methyl-L-tryptophan [PMID 31054353]; acrolein [PMID 32699268]; aflatoxin B1 [PMID 27153756]; all-trans-retinoic acid [PMID 33167477]; alpha-pinene [PMID 32699268]; benzo[a]pyrene [PMID 27901495]; bisphenol A [PMID 20678512]; cadmium dichloride [PMID 21457566]; calcitriol [PMID 21592394]; cisplatin [PMID 27392435]; cyclosporin A [PMID 20106945]; hexadecanoic acid [PMID 24651439]; hydroquinone [PMID 31256213]; nickel atom [PMID 23195993]; ozone [PMID 32699268]; pirinixic acid [PMID 19710929]; silicon dioxide [PMID 25351596, 25895662]; testosterone [PMID 21592394]; trichostatin A [PMID 24935251]; valproic acid [PMID 24935251]; volatile organic compound [PMID 32699268].
RNASEL is in a complex with RORA.